Organism: Pseudomonas aeruginosa PAO1
Location: Cytoplasmic
General function: cellular amino acid metabolic process
Specific function: pyridoxal phosphate binding

## Gene Ontology
Function: pyridoxal phosphate binding
Process: cellular amino acid metabolic process

Protein: hypothetical protein (PA0851)